A human gene variant entry

Variations
mutations; OmimVar: 300538

Networks
Hormone/cytokine signaling (nt06325)

Diseases
Nephrogenic syndrome of inappropriate antidiuresis (H01294)

Name of this variant: AVPR2 mutation
KEGG variant 554v1, Homo sapiens
Type: Gain of function
Gene: AVPR2  arginine vasopressin receptor 2

References
Feldman BJ et al. Nephrogenic syndrome of inappropriate antidiuresis. N Engl J Med 352:1884-90 (2005) doi:10.1056/NEJMoa042743
Bardanzellu F et al. Focus on neonatal and infantile onset of nephrogenic syndrome of inappropriate antidiuresis: 12 years later. Pediatr Nephrol 34:763-775 (2019) doi:10.1007/s00467-018-3922-6
Erdelyi LS et al. Mutation in the V2 vasopressin receptor gene, AVPR2, causes nephrogenic syndrome of inappropriate diuresis. Kidney Int 88:1070-8 (2015) doi:10.1038/ki.2015.181
